# FLS2

Organism: Arabidopsis thaliana
Source: iPTMnet
Note: the organism is that of the substrates

Substrates (phosphorylation sites) (1):
- RGS1 (REGULATOR OF G-PROTEIN SIGNALING 1): S428 (RLIMS-P); S431 (RLIMS-P); S435 (RLIMS-P); S436 (RLIMS-P); PMID 29545645, 28890722
